MNXR186013: reaction in the MetaNetX namespace

Reaction: methanophenazine + Acceptor = a reduced two electron carrier + 2-(geranylfernesyl)phenazine
Not balanced or not checked.
Compounds:
- methanophenazine (MNXM1933; chebi:29118), C37H50N2O, charge 0, SMILES CC(C)=CCC/C(C)=C/CC/C(C)=C/CC/C(C)=C/CCC(C)CCOC1=CC2=NC3=CC=CC=C3N=C2C=C1
- Acceptor (MNXM8975; keggC:C00028)
- a reduced two electron carrier (MNXM36; metacycM:Donor-H2), H4*, charge 0, SMILES [H][*]([H])([H])[H]
- 2-(geranylfernesyl)phenazine (MNXM818402; metacycM:CPD-19846), C37H48N2O, charge 0, SMILES CC(C)=CCC/C(C)=C/CC/C(C)=C/CC/C(C)=C/CC/C(C)=C/COC1=CC2=NC3=CC=CC=C3N=C2C=C1
EC numbers: 1.3.99

The same reaction in each source database:
- MetaCyc RXN-18524: methanophenazine + an oxidized electron carrier <= 2-(geranylfernesyl)phenazine + a reduced two electron carrier
- ModelSEED rxn44940: Methanophenazine + Acceptor = Donor-H2 + 2-(geranylfernesyl)phenazine
